Ortholog: curved DNA-binding protein
KEGG ortholog K05516
Symbol: cbpA

## Functional classification
* KEGG Orthology (KO) > Brite Hierarchies > Protein families: genetic information processing > Chaperones and folding catalysts
* KEGG Orthology (KO) > Brite Hierarchies > Protein families: genetic information processing > Chromosome and associated proteins
* Chaperones and folding catalysts > Heat shock proteins > HSP40 / DNAJ
* Chromosome and associated proteins > Prokaryotic type > Nucleoid associated proteins > Other nucleoid associated proteins

## Genes in model organisms
* Escherichia coli K-12 MG1655: cbpA
* Synechocystis sp. PCC 6803: dnaJ

## Cross-references
* COG: COG2214

## References
* Qiu XB et al. The diversity of the DnaJ/Hsp40 family, the crucial partners for Hsp70 chaperones. Cell Mol Life Sci 63:2560-70 (2006) doi:10.1007/s00018-006-6192-6
* Wegrzyn A et al. The cbpA chaperone gene function compensates for dnaJ in lambda plasmid replication during amino acid starvation of Escherichia coli. J Bacteriol 178:5847-9 (1996) PMID:8824642
